Organism: Homo sapiens

Regulation collected from pathway and interaction resources:
1. AR (Androgen receptor) regulates transcription of [this gene product] [HTRIdb; PMID 20610535]
2. Binding partners, no direction known: CBY1 [HINT, HuRI, IntAct; PMID 33961781, 32296183]; CBY2 [HuRI, IntAct; PMID 27107012, 32296183]

Intercellular roles and location: intracellular

Target: DZIP1L
Identifier: Q8IYY4
Protein name: Cilium assembly protein DZIP1L